Pathway figure: Peroxisome Proliferator-Activated Receptor (PPAR) G and PPARA Agonists Modulate Mitochondrial Fusion-Fission Dynamics: Relevance to Reactive Oxygen Species (ROS)-Related Neurodegenerative Disorders?
Paper: Peroxisome Proliferator-Activated Receptor (PPAR) γ and PPARα Agonists Modulate Mitochondrial Fusion-Fission Dynamics: Relevance to Reactive Oxygen Species (ROS)-Related Neurodegenerative Disorders?. Juan M. Zolezzi, et al. PLoS One. 2013;8(5):e64019. PMC3652852, F7
Candidate Homo sapiens genes, from OCR of the figure and alias matching: PPARA, CAT, APC

Caption: We have previously proposed a direct link between antioxidant PPARs activity and Wnt signaling pathway . Based on our present results we hypothesize that PPARs are able to modulate mitochondrial dynamics trough different cellular mechanisms. Complementary to the Wnt signaling pathway (FZD, frizzled; LRP 5/6, low density lipoprotein receptor-related protein; DVL, disheveled; βcat, β-catenin), PPARs might act inducing directly the expression of several mitochondrial-related proteins (UCP, uncoupled protein; DRP1, dynamin related protein 1; Mfn, mitofusin; mtTFA, mitochondrial transcription factor). Additionally, the PPARs-mediated calcium balance might also offer another control point for mitochondrial dynamics modulation (VDCC, voltage dependent calcium channels; NMDAR, NMDA receptor; VGCC, voltage-gated calcium channels; PKC, protein kinase C).
